Relations of Homo sapiens KCNG2 in HumanCyc, through Pathway Commons
The pairs below are inferred automatically from reactions and complexes. Any citations are for those, not for the pair itself.

KCNG2 catalyses a step that follows the step catalysed by SLC24A1.
KCNG2 catalyses a step that precedes the step catalysed by SLC24A1.
KCNG2 controls transport of the chemical potassium(1+) [PMID 9023774, 9230439, 9452476, 9831708, 10025409, 10219239 and 51 more].